An enzyme

[Reaction]
  pseudotropine + NADP+ = tropinone + NADPH + H+

[Reactions in KEGG]
  Tropinone + NADPH + H+ <=> Pseudotropine + NADP+ (R06734)

[Substrates]
  pseudotropine; NADP+

[Products]
  tropinone; NADPH; H+

[Pathways]
  Tropane, piperidine and pyridine alkaloid biosynthesis (map00960)
  Biosynthesis of secondary metabolites (map01110)

The enzyme described above: tropinone reductase II
EC 1.1.1.236
Class: Oxidoreductases > Acting on the CH-OH group of donors > With NAD+ or NADP+ as acceptor
Systematic name: pseudotropine:NADP+ 3-oxidoreductase
Also called: tropinone (psi-tropine-forming) reductase; pseudotropine forming tropinone reductase; tropinone reductase (ambiguous); TR-II

[Comment]
  This enzyme along with EC 1.1.1.206, tropine dehydrogenase, represents a branch point in tropane alkaloid metabolism [3]. Tropine (the product of EC 1.1.1.206) is incorporated into hyoscyamine and scopolamine whereas pseudotropine (the product of EC 1.1.1.236) is the first specific metabolite on the pathway to the calystegines [3]. Both enzymes are always found together in any given tropane-alkaloid-producing species, have a common substrate, tropinone, and are strictly stereospecific [2].

[Orthologs]
  tropinone reductase II (TR2, K05354)

[History]
  EC 1.1.1.236 created 1992, modified 2007

[References]
  Drager et al. Purification and characterization of pseudotropine forming tropinone reductase from Hyoscyamus niger root cultures. Agric Biol Chem 52:2663-2667 (1988)
  Couladis et al. Enzymes catalysing the reduction of tropinone to tropine and psi-tropine isolated from the roots of Datura innoxia. Pytochemistry 30:801-805 (1991)
  Nakajima K et al. Two tropinone reductases with different stereospecificities are short-chain dehydrogenases evolved from a common ancestor. Proc Natl Acad Sci U S A 90:9591-5 (1993) PMID:8415746
  Drager B. Tropinone reductases, enzymes at the branch point of tropane alkaloid metabolism. Phytochemistry 67:327-37 (2006) PMID:16426652
